Organism: Homo sapiens
Assembly: Heterotrimer

Components:
GYPC (Glycophorin-C, UniProt P04921), 1 copy
EPB41 (Protein 4.1, UniProt P11171), 1 copy
MPP1 (55 kDa erythrocyte membrane protein, UniProt Q00013), 1 copy

PDB structures: 2ejy
Evidence: biological system reconstruction evidence based on inference from background scientific knowledge used in manual assertion (ECO:0005547)
References: PMID 10831591, PMID 37895291, PMID 22465511

Complex: Actin junctional complex
Complex Portal accession: CPX-658
Also called: Protein 4.1R-GPC-MPP1 complex; Protein 4.1R-Glycophorin C-p55 complex

Binds actin-spectrin meshwork structures to form erythrocyte membrane skeletons, which support the erythrocyte membrane and provide stability, especially under blood flow

Properties: The MPP1 PDZ domain forms a canonical PDZ domain fold and the protein also possesses a hydrophobic groove both of which are involved in the interaction with the C-terminus of GYPC, which contains a class II type motif (Glu-Tyr-Phe-Ile). Two hydrophobic residues, Ile-128 and Tyr-126, of GPC are responsible for binding to the MPP1 PDZ domain.

Gene Ontology: response to fluid shear stress (GO:0034405); cortical cytoskeleton (GO:0030863)